Lipid IV(A) biosynthesis in Bordetella avium (strain 197N)

Class: Glycolipid biosynthesis

Sub-pathway: lipid IV(A) from (3R)-3-hydroxytetradecanoyl-[acyl-carrier-protein] and UDP-N-acetyl-alpha-D-glucosamine
Step 2 of 6: UDP-3-O-acyl-N-acetylglucosamine deacetylase, gene lpxC (BAV2873), UniProt Q2KVH1, EC 3.5.1.108
  a UDP-3-O-[(3R)-3-hydroxyacyl]-N-acetyl-alpha-D-glucosamine + H2O = a UDP-3-O-[(3R)-3-hydroxyacyl]-alpha-D-glucosamine + acetate [RHEA:67816]
  Cofactors: Zn(2+)
  Evidence for the pathway: by sequence model
Step 6 of 6: Tetraacyldisaccharide 4'-kinase, gene lpxK (BAV2100), UniProt Q2KZE8, EC 2.7.1.130
  a lipid A disaccharide + ATP = a lipid IVA + ADP + H(+) [RHEA:67840]
  Evidence for the pathway: by sequence model
